Pathway figure: Early Apoptosis of Macrophages Modulated by Injection of Yersinia pestis YopK Promotes Progression of Primary Pneumonic Plague
Paper: Early Apoptosis of Macrophages Modulated by Injection of Yersinia pestis YopK Promotes Progression of Primary Pneumonic Plague. Kristen N. Peters, et al. PLoS Pathog. 2013 Apr;9(4):e1003324. PMC3636031, F9
Text mining of the figure suggests these Homo sapiens genes: FADD, TRAF6, BID

Caption: Infection of RAW macrophages induces caspase-3-apoptosis through the extrinsic pathway by manipulating host signaling through type III secretion system effectors YopJ and YopK. YopK is located at the plasma membrane where it may control injection of effector Yops but may also be required to induce formation of the DISC death receptor complex, composed of pro-caspase-8 and -10, FADD and cFLIP, which is necessary for activation of caspase-8. In the absence of DISC complex formation, small amounts of active caspase-8 can cleave Bid to tBid in the absence of anti-apoptotic factors whose expression is repressed through the action of YopJ (green X). Formation of the DISC complex is regulated by YopJ. The small molecule SP600125 inhibits JNK phosphorylation, thereby causing reduced production of anti-apoptotic genes. Yellow background denotes the signaling pathway that may be specific to RAW cells and perhaps other immune cells.
